Vwc2l (MGI:MGI:2444069)
GO-CAM causal activity model. Organism: Mus musculus.

Annotated activities:
- Vwc2l acts causally upstream of or within positive regulation of neuron differentiation [PMID 19852960]
- Vwc2l acts causally upstream of or within negative regulation of BMP signaling pathway [PMID 19852960]
- Vwc2l has no recorded molecular function [GO_REF:0000015]
Other statements:
- Vwc2l (located in extracellular region) [PMID 19852960]
- Vwc2l (part of AMPA glutamate receptor complex) [PMID 22632720]